Regulon: RhiR regulon
Species: Erwinia carotovora subsp. atroseptica SCRI1043
Database: RegPrecise 3
Biological process: Rhamnogalacturonides utilization
Effector: Rhamogalacturonate oligosaccharides
Regulator family: LacI
Regulator locus tag: ECA3745
Regulog: RhiR - Enterobacteriales
Regulator type: Transcription factor
Regulation mode: repressor
Size: 7 genes in 2 operons
Method: comparative genomics reconstruction; positions are relative to the first gene's start codon

Regulated operons:
Operon rhiL
  Site: TTAATGCAAATTTGCATTAA at -116 (score 7.4)
  rhiL (ECA3751): Putatuve rhamnogalacturonides ABC transporter, substrate-binding protein
Operon rhiX-rhiN-rhiK-rhiG-rhiF-rhiR
  Site: TTAATGCAAATTTGCATTGT at -152 (score 6.9)
  rhiX (ECA3750): hypothetical protein
  rhiN (ECA3749): Rhamnogalacturonyl hydrolase (EC 3.2.1.172)
  rhiK (ECA3748): Putatuve rhamnogalacturonides ABC transporter, ATP-binding protein
  rhiG (ECA3747): Putatuve rhamnogalacturonides ABC transporter, permease component 2
  rhiF (ECA3746): Putatuve rhamnogalacturonides ABC transporter, permease component 1
  rhiR (ECA3745): Predicted rhamnogalacturonides utilization transcriptional regulator, LacI family
